MNXR148047: NTP:hexose-1-phosphate nucleotidyltransferase

Reaction: diphosphate (MNXM11) + NDP-hexose (MNXM741484) = NTP (MNXM729018) + beta-L-Aldose 1-phosphate (MNXM733631)
Not balanced or not checked.
Compounds:
- diphosphate (MNXM11; chebi:33019), HO7P2, charge -3, SMILES [H]OP(=O)([O-])OP(=O)([O-])[O-]
- NDP-hexose (MNXM741484; seedM:cpd01125), C11H18O14P2*2, charge -2, SMILES [*][C@@H]1[C@H](O)[C@@H](COP(=O)([O-])OP(=O)([O-])OC2OC(CO)C(O)C(O)C2O)O[C@H]1[*]
- NTP (MNXM729018; seedM:cpd00173), C5H9O13P3*, charge -3, SMILES [*][C@@H]1O[C@H](COP(=O)([O-])OP(=O)([O-])OP(=O)([O-])O)[C@@H](O)[C@H]1O
- beta-L-Aldose 1-phosphate (MNXM733631; seedM:cpd11794)
EC numbers: 2.7.7.28 (nucleoside-triphosphate-aldose-1-phosphate nucleotidyltransferase)

The same reaction in each source database:
- ModelSEED rxn11979 (NTP:hexose-1-phosphate nucleotidyltransferase; R03149): NTP + beta-L-Aldose 1-phosphate = PPi + H+ + NDP-hexose
